Schematic representation of the signaling pathway mediating DHA lethality to malignant glioma cells
AKT Axis, miR-21, and RECK Play Pivotal Roles in Dihydroartemisinin Killing Malignant Glioma Cells. Ying-Ying Shao, et al. Int J Mol Sci. 2017 Feb;18(2):350. PMC5343885, F6
